Relations of Homo sapiens FAM47C in Comparative Toxicogenomics Database, through Pathway Commons

FAM47C is affected by benzo[a]pyrene [PMID 27901495]; valproic acid [PMID 29154799].